Pathway figure: Cartoon of major proteins in the wingless-related integration site (Wnt)/Beta-catenin growth pathway
Paper: CrossTORC and WNTegration in Disease: Focus on Lymphangioleiomyomatosis. Jilly Frances Evans, et al. Int J Mol Sci. 2021 Mar;22(5):2233. PMC7956553, Figure 2
Possible Homo sapiens genes, matched automatically to the figure's text: LRP6, LRP5, RNF43, ZNRF3, LGR5, APC, CTNNB1

Caption: Cartoon of major proteins in the wingless-related integration site (Wnt)/β-catenin growth pathway. Wnt ligands bind frizzled (FZD) and LRP5/6 cell surface receptors. FZD receptors are stabilized by respondin (RSPO) binding to LGR5 and inhibition of ubiquitin E3 ligases (ZNRF43, ZNR43). Intracellularly, the Disheveled (DVL) protein binds to FZD and inhibits the β-catenin destruction complex and CSK3β, resulting in accumulation of non-phosphorylated β-catenin in the cytoplasm. β-catenin translocates to the nucleus and interacts with the transcription T cell factor (TCF) and the transcription cofactor cyclic AMP-binding protein (CBP). This results in the transcription of Wnt-specific genes. The inhibitor C82, the active form of PRI-724, prevents β-catenin from binding to CBP and inhibits Wnt transcription.
